Organism: Homo sapiens
Location: Cytoplasm; Golgi apparatus membrane; Peripheral membrane protein; Peripheral membrane protein; Golgi apparatus; trans-Golgi network membrane; Cell junction; Cell junction; synapse; synapse; Cell projection; postsynaptic cell membrane; postsynaptic density; dendrite
General function: Involved in protein binding
Specific function: Plays a role in intracellular protein trafficking and degradation. May regulate CFTR chloride currents and acid-induced ACCN3 currents by modulating cell surface expression of both channels. May also regulate the intracellular trafficking of the ADR1B receptor. May play a role in autophagy. Overexpression results in CFTR intracellular retention and degradation in the lysosomes
Domains: PDZ (PF00595)

Associated metabolites:
Chloride ion

Gene Ontology:
Function: binding; protein binding

References:
PMID 14574404, PMID 15489334, PMID 15144186, PMID 12661006, PMID 15358775, PMID 11162552, PMID 15546864, PMID 11707463, PMID 15317815, PMID 11384996, PMID 14570915, PMID 15951434

Protein: Golgi-associated PDZ and coiled-coil motif-containing protein (gene GOPC, UniProt Q9HD26, HMDBP08220, locus 6q21); also called CFTR-associated ligand, Fused in glioblastoma, PDZ protein interacting specifically with TC10, PIST